Decrease, intratesticular testosterone levels leads to Decrease, circulating testosterone levels
Key event relationship 3448, AOP-Wiki
Upstream event: Decrease, intratesticular testosterone levels
Downstream event: Decrease, circulating testosterone levels

Taxa (evidence): mammals, rat (high), mouse (high)
Life stages: All life stages (high)
Sex: Male (high)

Part of:
- Decreased testosterone synthesis leading to short anogenital distance (AGD) in male (mammalian) offspring (AOP 307)
- Decreased testosterone synthesis leading to hypospadias in male (mammalian) offspring (AOP 570)
- Decreased testosterone synthesis leading to increased nipple retention (NR) in male (rodent) offspring (AOP 575)

Description:
This KE describes a decrease in intratesticular testosterone production leading to a decrease in circulating levels of testosterone. Intratesticular testosterone can be measured in whole testicular tissue samples or by testing ex vivo testicular testosterone production, and circulating testosterone is measured in plasma or serum. In males, the testes produce and secrete the majority of the circulating testosterone, with only a small contribution from the adrenal gland (Naamneh Elzenaty et al., 2022). In mammals, intratesticular testosterone levels are 30- to 100-fold higher than serum testosterone levels (Coviello et al., 2004; McLachlan et al., 2002; Turner et al., 1984). Reducing testicular testosterone will consequently lead to a reduction in circulating levels as well.

Evidence collection:
This KER is in general considered canonical knowledge, and the evidence is therefore based on selected primary sources as well as review papers.

Biological plausibility:
The biological plausibility for this KER is considered high. The testes are the primary testosterone-producing organs in male mammals and the main contributors to the circulating testosterone levels in males (Naamneh Elzenaty et al., 2022). A decrease in intratesticular testosterone will therefore lead to a decrease in secretion of testosterone and consequently lower circulating levels of testosterone.

Empirical evidence:
The empirical evidence for this KER is overall judged as high.
In vivo toxicity studies in rats and mice have shown that exposure to substances that lower intratesticular testosterone also lower circulating testosterone levels. This includes in utero exposure and measurements in fetal males (Borch J et al., 2004; Vinggaard AM et al., 2005) as well as exposure and measurements postnatally in male rodents (Hou X et al., 2020; Ji et al., 2010; Jiang XP et al., 2017)
Supporting this evidence are castration studies in male rats and monkeys, showing a marked reduction in circulating testosterone levels when removing the testes (Gomes & Jain, 1976; Perachio et al., 1977).
Lastly, in humans, males with hypogonadism or gonadal dysgenesis present with lower circulating testosterone levels (Hirose Y et al., 2007; Jones LW et al., 1970).
Dose concordance
In vivo toxicity studies support dose concordance for this KER, as exemplified below.
In pre-pubertal/pubertal male rats, chlorocholine chloride exposure (postnatal day (PND) 23-60) in three doses reduced both intratesticular and serum testosterone levels at PND60 at all doses tested (Hou X et al., 2020).
Perinatal exposure (gestational day (GD) 10-birth) of male mice to diethylhexyl phthalate (DEHP) in three doses (100, 500, and 1000 mg/kg bw/day) reduced intratesticular testosterone at 500 and 1000 mg/kg bw/day at PND1, while only 1000 mg/kg bw/day reduced serum levels of testosterone, although this was measured later, at PND56 (Xie Q et al., 2024)
In utero exposure (GD7-21) of male rats to DEHP in doses of 300 or 750 mg/kg bw/day reduced intratesticular testosterone levels at GD21, while only the high dose also reduced plasma testosterone levels (Borch J et al., 2004).
Temporal concordance
In vivo toxicity studies moderately support temporal concordance for this KER, as exemplified below.
Several studies show that a decrease in intratesticular and circulating testosterone can be measured at the same time point (Borch J et al., 2004; Hou X et al., 2020; Jiang XP et al., 2017; Vinggaard AM et al., 2005).
In utero exposure of male mice to DEHP from GD10 to birth reduced intratesticular testosterone levels at PND1 with LOAEL 500 mg/kg bw/day, and when measured at PND56, circulating testosterone levels were decreased, but with LOAEL 1000 mg/kg bw/day (Xie Q et al., 2024).
In Fisher JS et al., 2003, exposure of male rats from GD13-21 to 500 mg/kg bw/day dibutyl phthalate reduced intratesticular testosterone by ~90% (measured at GD19). When analyzing circulating testosterone levels at PND4, 10, 15, 25, and 90, only the testosterone levels on PND25 were decreased.
One study report conflicting results on the temporal concordance of this KER (Caceres et al., 2023). Here, male rats were exposed for 20 weeks from PND60 to a mixture of the phytoestrogens genistein and daidzein (combined dose of either 29 or 290 mg/kg bw/day). Intratesticular testosterone was measured every 4 weeks, while serum levels of testosterone were measured every second week. While the mixture caused a reduction of serum testosterone after 2 weeks of exposure, a reduction in intratesticular testosterone was not measured until after 8 weeks. The discrepancy might be explained by the multiple mechanisms of action of the phytoestrogens, as they, besides affecting testicular testosterone synthesis, may also influence peripheral aromatization of testosterone to estrogens (van Duursen et al., 2011).
Incidence concordance
Incidence concordance can not be evaluated for this KER.

Uncertainties and inconsistencies:
There are examples of in vivo studies, in which stressors exposure have caused a reduction in intratesticular testosterone levels without a reduction in circulating testosterone levels.

Known modulating factors:
Modulating Factor (MF) | MF Specification | Effect(s) on the KER | Reference(s)
Adrenal species difference | Adrenal glands can supply weak androgen precursors, contributing to circulating androgen levels, although not substituting for testicular testosterone in masculinization processes. The magnitude and mechanism of adrenal androgen synthesis is also species dependent. | | (Olson & Ristau, 2025; Pihlajoki et al., 2015)

Time scale:
The time-scale for this KER is likely minutes or hours, as testosterone is secreted into the blood from the testes after synthesis. In vivo, a decrease in intratesticular and circulating testosterone can be measured at the same time, both in fetal and postnatal studies (Borch J et al., 2004; Hou X et al., 2020; Jiang XP et al., 2017; Vinggaard AM et al., 2005). Ex vivo, chemically-induced reduction in testicular production of testosterone can be measured in culture media after 3 hours incubation (earlier time points were not measured) (Wilson et al., 2009).

Feedback loops:
Testosterone is a part of the hypothalamic-pituitary-gonadal (HPG) axis, which controls testosterone synthesis in puberty and adulthood. In this axis, gonatropin-releasing hormone (GnRH) is released from the hypothalamus and stimulates release of luteinizing hormone (LH) from the pituitary. LH acts on the testes to produce and secrete testosterone. Elevated circulating testosterone levels exert negative feedback on the HPG axis (decreasing GnRH secretion) to keep testosterone levels in balance (Tilbrook & Clarke, 2001).
Importantly, there are species-specific differences in when the HPG axis is functional during development. In the mouse, fetal testosterone synthesis is independent of pituitary LH (O’Shaughnessy et al., 1998), whereas in humans, human chorionic gonadotropin (hCG) act similarly to LH and appear to be critical in stimulating testosterone synthesis in the fetal testis (Huhtaniemi, 2025).

Taxonomic applicability:
Taxonomic applicability
The KER is assessed applicable to mammals, as testicular testosterone synthesis is common for all mammals. It is, however, acknowledged that this KER most likely has a much broader domain of applicability extending to non-mammalian vertebrates.
Sex applicability
This KER is only applicable to males, as testes are only found in males.
Life stage applicability
This KER is applicable to all life stages. Once formed, the testes produce and secrete testosterone during fetal development and throughout postnatal life, although testosterone levels do vary between life stages (Vesper et al., 2015).

References:
Borch J, Ladefoged O, Hass U, & Vinggaard AM. (2004). Steroidogenesis in fetal male rats is reduced by DEHP and DINP, but endocrine effects of DEHP are not modulated by DEHA in fetal, prepubertal and adult male rats. Reproductive Toxicology (Elmsford, N.Y.), 18(1), 53–61. https://doi.org/10.1016/j.reprotox.2003.10.011
Caceres, S., Crespo, B., Alonso-Diez, A., De Andrés, P. J., Millan, P., Silván, G., Illera, M. J., & Illera, J. C. (2023). Long-Term Exposure to Isoflavones Alters the Hormonal Steroid Homeostasis-Impairing Reproductive Function in Adult Male Wistar Rats. Nutrients, 15(5), 1261. https://doi.org/10.3390/nu15051261
Coviello, A. D., Bremner, W. J., Matsumoto, A. M., Herbst, K. L., Amory, J. K., Anawalt, B. D., Yan, X., Brown, T. R., Wright, W. W., Zirkin, B. R., & Jarow, J. P. (2004). Intratesticular Testosterone Concentrations Comparable With Serum Levels Are Not Sufficient to Maintain Normal Sperm Production in Men Receiving a Hormonal Contraceptive Regimen. Journal of Andrology, 25(6), 931–938. https://doi.org/10.1002/j.1939-4640.2004.tb03164.x
Fisher JS, Macpherson S, Marchetti N, & Sharpe RM. (2003). Human “testicular dysgenesis syndrome”: A possible model using in-utero exposure of the rat to dibutyl phthalate. Human Reproduction (Oxford, England), 18(7), 1383–1394. https://doi.org/10.1093/humrep/deg273
Gomes, W. R., & Jain, S. K. (1976). Effect of unilateral and bilateral castration and cryptorchidism on serum gonadotrophins in the rat. The Journal of Endocrinology, 68(02), 191–196. https://doi.org/10.1677/joe.0.0680191
Hirose Y, Sasa M, Bando Y, Hirose T, Morimoto T, Kurokawa Y, Nagao T, & Tangoku A. (2007). Bilateral male breast cancer with male potential hypogonadism. World Journal of Surgical Oncology, 5, 60. https://doi.org/10.1186/1477-7819-5-60
Hou X, Hu H, Xiagedeer B, Wang P, Kang C, Zhang Q, Meng Q, & Hao W. (2020). Effects of chlorocholine chloride on pubertal development and reproductive functions in male rats. Toxicology Letters, 319, 1–10. https://doi.org/10.1016/j.toxlet.2019.10.024
Huhtaniemi, I. T. (2025). Luteinizing hormone receptor knockout mouse: What has it taught us? Andrology, andr.70000. https://doi.org/10.1111/andr.70000
Ji, Y.-L., Wang, H., Liu, P., Wang, Q., Zhao, X.-F., Meng, X.-H., Yu, T., Zhang, H., Zhang, C., Zhang, Y., & Xu, D.-X. (2010). Pubertal cadmium exposure impairs testicular development and spermatogenesis via disrupting testicular testosterone synthesis in adult mice. Reproductive Toxicology, 29(2), 176–183. https://doi.org/10.1016/j.reprotox.2009.10.014
Jiang XP, Tang JY, Xu Z, Han P, Qin ZQ, Yang CD, Wang SQ, Tang M, Wang W, Qin C, Xu Y, Shen BX, Zhou WM, & Zhang W. (2017). Sulforaphane attenuates di-N-butylphthalate-induced reproductive damage in pubertal mice: Involvement of the Nrf2-antioxidant system. Environmental Toxicology, 32(7), 1908–1917. https://doi.org/10.1002/tox.22413
Jones LW, Isaacs H Jr, Edelbrock H, & Donnell GN. (1970). Reifenstein’s syndrome: Hereditary familial hypogonadism with hypospadias and gynecomastia. The Journal of Urology, 104(4), 608–611. https://doi.org/10.1016/s0022-5347(17)61793-2
McLachlan, R. I., O’Donnell, L., Stanton, P. G., Balourdos, G., Frydenberg, M., de Kretser, D. M., & Robertson, D. M. (2002). Effects of Testosterone Plus Medroxyprogesterone Acetate on Semen Quality, Reproductive Hormones, and Germ Cell Populations in Normal Young Men. The Journal of Clinical Endocrinology & Metabolism, 87(2), 546–556. https://doi.org/10.1210/jcem.87.2.8231
Naamneh Elzenaty, R., Du Toit, T., & Flück, C. E. (2022). Basics of androgen synthesis and action. Best Practice & Research Clinical Endocrinology & Metabolism, 36(4), 101665. https://doi.org/10.1016/j.beem.2022.101665
Olson, P., & Ristau, B. T. (2025). Review of Adrenal Androgen Synthesis, Hypersecretion, and Blockade. Urologic Clinics of North America, 52(2), 217–227. https://doi.org/10.1016/j.ucl.2025.01.004
O’Shaughnessy, P. J., Baker, P., Sohnius, U., Haavisto, A.-M., Charlton, H. M., & Huhtaniemi, I. (1998). Fetal Development of Leydig Cell Activity in the Mouse Is Independent of Pituitary Gonadotroph Function*. Endocrinology, 139(3), 1141–1146. https://doi.org/10.1210/endo.139.3.5788
Perachio, A. A., Alexander, M., Marr, L. D., & Collins, D. C. (1977). Diurnal variations of serum testosterone levels in intact and gonadectomized male and female rhesus monkeys. Steroids, 29(1), 21–33. https://doi.org/10.1016/0039-128X(77)90106-4
Pihlajoki, M., Dörner, J., Cochran, R. S., Heikinheimo, M., & Wilson, D. B. (2015). Adrenocortical Zonation, Renewal, and Remodeling. Frontiers in Endocrinology, 6. https://doi.org/10.3389/fendo.2015.00027
Tilbrook, A. J., & Clarke, I. J. (2001). Negative Feedback Regulation of the Secretion and Actions of Gonadotropin-Releasing Hormone in Males. Biology of Reproduction, 64(3), 735–742. https://doi.org/10.1095/biolreprod64.3.735
Turner, T. T., Jones, C. E., Howards, S. S., Ewing, L. L., Zegeye, B., & Gunsalus, G. L. (1984). On the androgen microenvironment of maturing spermatozoa. Endocrinology, 115(5), 1925–1932. https://doi.org/10.1210/endo-115-5-1925
van Duursen, M. B. M., Nijmeijer, S. M., de Morree, E. S., de Jong, P. Chr., & van den Berg, M. (2011). Genistein induces breast cancer-associated aromatase and stimulates estrogen-dependent tumor cell growth in in vitro breast cancer model. Toxicology, 289(2), 67–73. https://doi.org/10.1016/j.tox.2011.07.005
Vesper, H. W., Wang, Y., Vidal, M., Botelho, J. C., & Caudill, S. P. (2015). Serum Total Testosterone Concentrations in the US Household Population from the NHANES 2011-2012 Study Population. Clinical Chemisty, 61(12), 1495–1504. https://doi.org/10.1373/clinchem.2015.245969
Vinggaard AM, Christiansen S, Laier P, Poulsen ME, Breinholt V, Jarfelt K, Jacobsen H, Dalgaard M, Nellemann C, & Hass U. (2005). Perinatal exposure to the fungicide prochloraz feminizes the male rat offspring. Toxicological Sciences : An Official Journal of the Society of Toxicology, 85(2), 886–897. https://doi.org/doi.org/10.1093/toxsci/kfi150
Wilson, V. S., Lambright, C. R., Furr, J. R., Howdeshell, K. L., & Gray, L. E., Jr. (2009). The herbicide linuron reduces testosterone production from the fetal rat testis during both in utero and in vitro exposures. TOXICOLOGY LETTERS, 186(2), 73–77. https://doi.org/10.1016/j.toxlet.2008.12.017
Xie Q, Cao H, Liu H, Xia K, Gao Y, & Deng C. (2024). Prenatal DEHP exposure induces lifelong testicular toxicity by continuously interfering with steroidogenic gene expression. Translational Andrology and Urology, 13(3), 369–382. https://doi.org/10.21037/tau-23-503